One subsystem of iECSE_1348, a genome-scale metabolic model of Escherichia coli SE11: 38 reactions and 29 genes.

reaction | equation | compartment | EC | gene rule | PMID
D-alanine-D-alanine dipeptidase | D-Alanyl-D-alanine + H2O → 2 D-Alanine | cytosol | 3.4.13.22 | ECSE_1578 | -
Murein D,D-endopeptidase (murein3px4p) (periplasm) | H2O + Two disacharide linked murein units, tripeptide crosslinked tetrapeptide (A2pm->D-ala) (middle of chain) → Two linked disacharide tetrapeptide and tripeptide murein units (uncrosslinked, middle of chain) | periplasm | - | ECSE_3466 or ECSE_2637 or ECSE_2402 | -
Murein lytic transglycosylase (murein4p3p) (periplasm) | Two linked disacharide tetrapeptide and tripeptide murein units (uncrosslinked, middle of chain) → N-Acetyl-D-glucosamine(anhydrous)N-Acetylmuramyl-tripeptide + N-Acetyl-D-glucosamine(anhydrous)N-Acetylmuramyl-tetrapeptide | periplasm | - | ECSE_1240 or ECSE_2846 or ECSE_3232 or ECSE_4668 or ECSE_3073 or ECSE_2949 | -
N-Acetyl-D-glucosamine(anhydrous)N-Acetylmuramyl-tripeptide amidase (periplasm) | N-Acetyl-D-glucosamine(anhydrous)N-Acetylmuramyl-tripeptide + H2O → L-alanine-D-glutamate-meso-2,6-diaminoheptanedioate + N-Acetyl-D-glucosamine(anhydrous)N-Acetylmuramic acid | periplasm | - | ECSE_2725 or ECSE_3074 or ECSE_4466 | -
Tripeptide (LalaDgluMdap) transport via ABC system (periplasm) | L-alanine-D-glutamate-meso-2,6-diaminoheptanedioate [periplasm] + ATP [cytosol] + H2O [cytosol] → L-alanine-D-glutamate-meso-2,6-diaminoheptanedioate [cytosol] + ADP [cytosol] + H+ [cytosol] + Phosphate [cytosol] | several | - | ECSE_1384 and ECSE_1292 and ECSE_1293 and ECSE_1294 and ECSE_1295 | -
L-alanyl-gamma-D-glutamyl-meso-diaminopimelate hydrolase | L-alanine-D-glutamate-meso-2,6-diaminoheptanedioate + H2O → Meso-2,6-Diaminoheptanedioate + L-alanine-D-glutamate | cytosol | - | ECSE_1378 | -
L-alanyl-gamma-glutamate epimerase | L-alanine-D-glutamate ⇌ L-alanine-L-glutamate | cytosol | 5.1.1.20 | ECSE_1377 | -
L-alanyl-gamma-L-glutamate peptidase | L-alanine-L-glutamate + H2O → L-Alanine + L-Glutamate | cytosol | 3.4.13.18 | ECSE_0257 | -
UDP-N-acetylmuramate:L-alanyl-gamma-D-glutamyl-meso-diaminopimelate ligase | L-alanine-D-glutamate-meso-2,6-diaminoheptanedioate + ATP + UDP-N-acetylmuramate → ADP + H+ + Phosphate + UDP-N-acetylmuramoyl-L-alanyl-D-gamma-glutamyl-meso-2,6-diaminopimelate | cytosol | - | ECSE_4538 | -
GlcNAc-anhMurNAc transport in via proton symport (periplasm) | N-Acetyl-D-glucosamine(anhydrous)N-Acetylmuramic acid [periplasm] + H+ [periplasm] → N-Acetyl-D-glucosamine(anhydrous)N-Acetylmuramic acid [cytosol] + H+ [cytosol] | several | - | ECSE_0458 | -
N-Acetyl-D-glucosamine(anhydrous)N-Acetylmuramyl beta -1,4-N-acetylglucosaminidase | N-Acetyl-D-glucosamine(anhydrous)N-Acetylmuramic acid + H2O → N-Acetyl-D-glucosamine + 1,6-anhydrous-N-Acetylmuramate | cytosol | - | ECSE_1172 | -
N-acetylglucosamine kinase | N-Acetyl-D-glucosamine + ATP → N-Acetyl-D-glucosamine 6-phosphate + ADP + H+ | cytosol | 2.7.1.59 | ECSE_1184 | -
1,6-anhydrous-N-Acetylmuramate kinase | 1,6-anhydrous-N-Acetylmuramate + ATP + H2O → N-acetylmuramate 6-phosphate + ADP + H+ | cytosol | - | ECSE_1763 | -
GlcNAc-anhMurNAc tripeptide transport in via proton symport (periplasm) | N-Acetyl-D-glucosamine(anhydrous)N-Acetylmuramyl-tripeptide [periplasm] + H+ [periplasm] → N-Acetyl-D-glucosamine(anhydrous)N-Acetylmuramyl-tripeptide [cytosol] + H+ [cytosol] | several | - | ECSE_0458 | -
N-Acetyl-D-glucosamine(anhydrous)N-Acetylmuramyl-tripeptide amidase | N-Acetyl-D-glucosamine(anhydrous)N-Acetylmuramyl-tripeptide + H2O → L-alanine-D-glutamate-meso-2,6-diaminoheptanedioate + N-Acetyl-D-glucosamine(anhydrous)N-Acetylmuramic acid | cytosol | - | ECSE_0110 | -
N-Acetyl-D-glucosamine(anhydrous)N-Acetylmuramyl-tripeptide beta -1,4-N-acetylglucosaminidase | N-Acetyl-D-glucosamine(anhydrous)N-Acetylmuramyl-tripeptide + H2O → N-Acetyl-D-glucosamine + 1,6-anhydrous-N-Acetylmuramyl-tripeptide | cytosol | - | ECSE_1172 | -
Anhydrous-N-Acetylmuramyl-tripeptide amidase | 1,6-anhydrous-N-Acetylmuramyl-tripeptide + H2O → L-alanine-D-glutamate-meso-2,6-diaminoheptanedioate + 1,6-anhydrous-N-Acetylmuramate | cytosol | - | ECSE_0110 | -
N-Acetyl-D-glucosamine(anhydrous)N-Acetylmuramyl-tetrapeptide amidase (periplasm) | N-Acetyl-D-glucosamine(anhydrous)N-Acetylmuramyl-tetrapeptide + H2O → L-alanine-D-glutamate-meso-2,6-diaminoheptanedioate-D-alanine + N-Acetyl-D-glucosamine(anhydrous)N-Acetylmuramic acid | periplasm | - | ECSE_2725 or ECSE_3074 or ECSE_4466 | -
Tetrapeptide L,D-carboxypeptidase (periplasm) | L-alanine-D-glutamate-meso-2,6-diaminoheptanedioate-D-alanine + H2O → L-alanine-D-glutamate-meso-2,6-diaminoheptanedioate + D-Alanine | periplasm | - | - | -
Tetrapeptide (LalaDgluMdapDala) transport via ABC system (periplasm) | L-alanine-D-glutamate-meso-2,6-diaminoheptanedioate-D-alanine [periplasm] + ATP [cytosol] + H2O [cytosol] → L-alanine-D-glutamate-meso-2,6-diaminoheptanedioate-D-alanine [cytosol] + ADP [cytosol] + H+ [cytosol] + Phosphate [cytosol] | several | - | ECSE_1291 and ECSE_1292 and ECSE_1293 and ECSE_1294 and ECSE_1295 | -
Tetrapeptide L,D-carboxypeptidase | L-alanine-D-glutamate-meso-2,6-diaminoheptanedioate-D-alanine + H2O → L-alanine-D-glutamate-meso-2,6-diaminoheptanedioate + D-Alanine | cytosol | - | ECSE_1241 | -
UDP-N-acetylmuramate:L-alanyl-gamma-D-glutamyl-meso-diaminopimelate-D-alanine ligase | L-alanine-D-glutamate-meso-2,6-diaminoheptanedioate-D-alanine + ATP + UDP-N-acetylmuramate → ADP + H+ + Phosphate + UDP-N-acetylmuramoyl-L-alanyl-D-gamma-glutamyl-meso-2,6-diaminopimelate-D-alanine | cytosol | - | ECSE_4538 | -
UDP-N-acetylmuramoyl-L-alanyl-D-gamma-glutamyl-meso-2,6-diaminopimelate-D-alanine L,D-carboxypeptidase | H2O + UDP-N-acetylmuramoyl-L-alanyl-D-gamma-glutamyl-meso-2,6-diaminopimelate-D-alanine → D-Alanine + UDP-N-acetylmuramoyl-L-alanyl-D-gamma-glutamyl-meso-2,6-diaminopimelate | cytosol | - | ECSE_1241 | -
N-Acetyl-D-glucosamine(anhydrous)N-Acetylmuramyl-tetrapeptide L,D-carboxypeptidase (periplasmic) | N-Acetyl-D-glucosamine(anhydrous)N-Acetylmuramyl-tetrapeptide + H2O → D-Alanine + N-Acetyl-D-glucosamine(anhydrous)N-Acetylmuramyl-tripeptide | periplasm | - | - | -
GlcNAc-anhMurNAc tetrapeptide transport in via proton symport (periplasm) | N-Acetyl-D-glucosamine(anhydrous)N-Acetylmuramyl-tetrapeptide [periplasm] + H+ [periplasm] → N-Acetyl-D-glucosamine(anhydrous)N-Acetylmuramyl-tetrapeptide [cytosol] + H+ [cytosol] | several | - | ECSE_0458 | -
N-Acetyl-D-glucosamine(anhydrous)N-Acetylmuramyl-tetrapeptide amidase | N-Acetyl-D-glucosamine(anhydrous)N-Acetylmuramyl-tetrapeptide + H2O → L-alanine-D-glutamate-meso-2,6-diaminoheptanedioate-D-alanine + N-Acetyl-D-glucosamine(anhydrous)N-Acetylmuramic acid | cytosol | - | ECSE_0110 | -
N-Acetyl-D-glucosamine(anhydrous)N-Acetylmuramyl-tetrapeptide L,D-carboxypeptidase | N-Acetyl-D-glucosamine(anhydrous)N-Acetylmuramyl-tetrapeptide + H2O → D-Alanine + N-Acetyl-D-glucosamine(anhydrous)N-Acetylmuramyl-tripeptide | cytosol | - | ECSE_1241 | -
N-Acetyl-D-glucosamine(anhydrous)N-Acetylmuramyl-tetrapeptide beta -1,4-N-acetylglucosaminidase | N-Acetyl-D-glucosamine(anhydrous)N-Acetylmuramyl-tetrapeptide + H2O → N-Acetyl-D-glucosamine + 1,6-anhydrous-N-Acetylmuramyl-tetrapeptide | cytosol | - | ECSE_1172 | -
Anhydrous-N-Acetylmuramyl-tetrapeptide amidase | 1,6-anhydrous-N-Acetylmuramyl-tetrapeptide + H2O → L-alanine-D-glutamate-meso-2,6-diaminoheptanedioate-D-alanine + 1,6-anhydrous-N-Acetylmuramate | cytosol | - | ECSE_0110 | -
Anhydrous-N-Acetylmuramyl-tetrapeptide L,D-carboxypeptidase | 1,6-anhydrous-N-Acetylmuramyl-tetrapeptide + H2O → D-Alanine + 1,6-anhydrous-N-Acetylmuramyl-tripeptide | cytosol | - | ECSE_1241 | -
Murein D,D-endopeptidase (murein5px4p) (periplasm) | H2O + Two disacharide linked murein units, pentapeptide crosslinked tetrapeptide (A2pm->D-ala) (middle of chain) → Two linked disacharide pentapeptide and tetrapeptide murein units (uncrosslinked, middle of chain) | periplasm | - | ECSE_3466 or ECSE_2637 or ECSE_2402 | -
Murein D,D-endopeptidase (murein4px4px4p) (periplasm) | H2O + Three disacharide linked murein units (tetrapeptide crosslinked tetrapeptide (A2pm->D-ala) & tetrapeptide corsslinked tetrapeptide (A2pm->D-ala)) (middle of chain) → Three disacharide linked murein units (tetrapeptide crosslinked tetrapeptide (A2pm->D-ala), one uncrosslinked tetrapaptide) (middle of chain) | periplasm | - | ECSE_3466 or ECSE_2637 or ECSE_2402 | -
Murein lytic transglycosylase (murein4px4p4p) (periplasm) | Three disacharide linked murein units (tetrapeptide crosslinked tetrapeptide (A2pm->D-ala), one uncrosslinked tetrapaptide) (middle of chain) → N-Acetyl-D-glucosamine(anhydrous)N-Acetylmuramyl-tetrapeptide + Two disacharide linked murein units, tetrapeptide corsslinked tetrapeptide (A2pm->D-ala) (middle of chain) | periplasm | - | ECSE_2949 or ECSE_1240 or ECSE_3232 or ECSE_2846 or ECSE_4668 or ECSE_3073 | -
Murein D,D-endopeptidase (murein4px4p) (periplasm) | H2O + Two disacharide linked murein units, tetrapeptide corsslinked tetrapeptide (A2pm->D-ala) (middle of chain) → Two linked disacharide tetrapeptide murein units (uncrosslinked, middle of chain) | periplasm | - | ECSE_3466 or ECSE_2637 or ECSE_2402 | -
Murein lytic transglycosylase (murein4p4p) (periplasm) | Two linked disacharide tetrapeptide murein units (uncrosslinked, middle of chain) → 2 N-Acetyl-D-glucosamine(anhydrous)N-Acetylmuramyl-tetrapeptide | periplasm | - | ECSE_2846 or ECSE_3232 or ECSE_4668 or ECSE_3073 or ECSE_2949 or ECSE_1240 | -
Murein L,D-endopeptidase (murein3px3p) (periplasm) | H2O + Two disacharide linked murein units, tripeptide crosslinked tripeptide (A2pm->A2pm) (middle of chain) → Two linked disacharide tripeptide murein units (uncrosslinked, middle of chain) | periplasm | - | - | -
Murein lytic transglycosylase (murein3p3p) (periplasm) | Two linked disacharide tripeptide murein units (uncrosslinked, middle of chain) → 2 N-Acetyl-D-glucosamine(anhydrous)N-Acetylmuramyl-tripeptide | periplasm | - | ECSE_1240 or ECSE_3232 or ECSE_2846 or ECSE_4668 or ECSE_3073 or ECSE_2949 | -
Murein L,D-endopeptidase (murein5px3p) (periplasm) | H2O + Two disacharide linked murein units, pentapeptide corsslinked tripeptide (A2pm->A2pm) (middle of chain) → Two linked disacharide pentapeptide and tripeptide murein units (uncrosslinked, middle of chain) | periplasm | - | - | -

Genes: ECSE_1384, ECSE_1292, ECSE_1293, ECSE_1294, ECSE_1295, ECSE_1241, ECSE_1184, ECSE_1291, ECSE_0110, ECSE_2725, ECSE_3074, ECSE_4466, ECSE_1172, ECSE_0458, ECSE_1578, ECSE_1377, ECSE_1763, ECSE_1378, ECSE_0257, ECSE_3466, ECSE_2637, ECSE_2402, ECSE_2846, ECSE_3232, ECSE_4668, ECSE_3073, ECSE_2949, ECSE_1240, ECSE_4538

Subsystem: Murein Recycling